EC 2.7.8.13: phospho-N-acetylmuramoyl-pentapeptide-transferase (BRENDA) (part 2 of 3)
Localisation in Escherichia coli: cell envelope [Geis 1978]; cytoplasm [Geis 1978, Bouhss 1999]; membrane [Geis 1978, Bouhss 1999, Schouten 2006]
Variants in Escherichia coli: D115N (mutatio eliminates translocase 1 activity) [Lloyd 2004]; D116N (mutatio eliminates translocase 1 activity) [Lloyd 2004]; D267N (mutatio eliminates translocase 1 activity) [Lloyd 2004]; D267N (enzymatically inactive, overexpression rescues bacteria from protein E-induced lysis) [Zheng 2008]; deltaL172 (single-codon deletion in putative transmembrane domain TMD5, mediates PhiX174-resistancy only in catalytically active form and at high culture densitiy) [Zheng 2008]; F288L (missense mutation in putative transmembrane domain TMD9, mediates PhiX174-resistancy only in catalytically active form) [Zheng 2008]; G168S (mediates PhiX174-resistancy only at high culture densitiy, similar to wild-type) [Zheng 2008]; P170L (mediates PhiX174-resistancy only in catalytically active form and at high culture densitiy, interacts with Epos gene product more strongly than with protein E) [Zheng 2008]; V291M (mediates PhiX174-resistancy only at high culture densitiy, similar to wild-type) [Zheng 2008]
Molecular weight in Escherichia coli: 35000-45000 Da (SDS-PAGE) [Brandish 1996]; 40000 Da [Mohammadi 2007]
Stability in Escherichia coli: no loss of activity observed upon gel filtration, desalted enzyme is completely inactive [Brandish 1996]
Cloning in Escherichia coli: amplification of the mraY gene, previously called open reading frame Y (ORF-Y,1,080 bp) at 2 min in the chromosome map [Ikeda 1991]; overexpressed in recombinant Escherichia coli JM109 [Brandish 1996]; mraY gene cloned into pASK-IBA3 vector and overexpressed [Zawadzke 2003]; expression of wild-type enzyme and mutant enzymes D115N, D116N and D267N as C-terminal hexahistidine fusion proteins [Lloyd 2004]; His-tagged enzyme, high expression with pET28b expression vector in Escherichia coli BL21(DE3) or C43(DE3), low expression with expression vector pTrc99A in Escherichia coli DH5alpha [Bouhss 2004]
Purification in Escherichia coli: partially [Geis 1978]; partial [Lloyd 2004]
Application in Escherichia coli: medicine (target for antimicrobial therapeutic intervention, novel antibiotic chemotypes must be developed to deter the alarming rate of antibiotic resistance growth) [Zawadzke 2003]; medicine (the enzyme is a potential target for antibacterial compounds) [Stachyra 2004]
Names used in Escherichia coli: MraY protein [Bouhss 1999, Zawadzke 2003]; MraY transferase [Bouhss 1999]; MraY [Stachyra 2004, Zheng 2008, Shapiro 2012]; phospho-N-acetyl-muramyl-pentapeptide translocase [Lloyd 2004]; translocase 1 [Lloyd 2004]; MraY translocase [Bouhss 2004, Schouten 2006]; MraY (MurG, MreB and MraY are cross-linked in the same protein complex) [Mohammadi 2007]; phospho-MurNAc-pentapeptide translocase [Zheng 2008]; translocase I [Zheng 2008]

Protein in Staphylococcus aureus: Copenhagen [Struve 1966, Heydanek 1969, Pless 1973, Hammes 1974, Weppner 1979]; studied in [Bouhss 1999, Murakami 2008, Fujita 2008]; recombinant [Bouhss 2004]; mraY (R0BTE9) [Yamamoto 2020]
Natural substrates and products in Staphylococcus aureus: UDP-NAc-muramoyl-pentapeptide + acceptor <=> UMP + acceptor-phospho-NAc-muramoyl-pentapeptide (biosynthesis of peptidoglycan, first lipid intermediate) [Struve 1966, Heydanek 1969, Bouhss 1999]; UDP-NAc-muramoyl-pentapeptide + acceptor <=> UMP + acceptor-phospho-NAc-muramoyl-pentapeptide (initial stage in peptidoglycan synthesis, key role in selecting analogs of UDP-MurNAc-Ala-gammaDGlu-Lys-DAla-DAla, membrane associated reaction of cell wall biosynthesis) [Heydanek 1969, Pless 1973, Hammes 1974]; UDP-NAc-muramoyl-pentapeptide + acceptor <=> UMP + acceptor-phospho-NAc-muramoyl-pentapeptide (first step in lipid cycle reactions in biosynthesis of bacterial cell wall peptidoglycans) [Weppner 1979]; UDPMur2Ac(oyl-L-Ala-D-gamma-Glu-L-Lys-D-Ala-D-Ala) + undecaprenyl phosphate <=> UMP + Mur2Ac(oyl-L-Ala-D-gamma-Glu-L-Lys-D-Ala-D-Ala)-diphosphoundecaprenol (catalyzes the first membrane step of bacterial cell wall peptidyglycan synthesis) [Bouhss 2004]; UDP-Mur2Ac(oyl-L-Ala-gamma-D-Glu-L-Lys-D-Ala-D-Ala) + undecaprenyl phosphate -> UMP + Mur2Ac(oyl-L-Ala-gamma-D-Glu-L-Lys-D-Ala-D-Ala)-diphosphoundecaprenol [Murakami 2008, Fujita 2008]
Substrates and products in Staphylococcus aureus: UDP-NAc-muramoyl-pentapeptide + acceptor <=> UMP + acceptor-phospho-NAc-muramoyl-pentapeptide (equilibrium constant 0.25) [Struve 1966]; UDP-N-acetylmuramoyl-pentapeptide + [2H]UMP <=> UMP + [2H]UDP-NAc-muramoyl-pentapeptide [Heydanek 1969, Weppner 1979]; UDP-NAc-muramoyl-pentapeptide + acceptor <=> UMP + acceptor-phospho-NAc-muramoyl-pentapeptide [Heydanek 1969, Pless 1973, Hammes 1974, Weppner 1979, Bouhss 1999]; UDP-MurNAc-pentapeptide + undecaprenoid-1-ol-phosphate <=> lipid-P-P-MurNAc-pentapeptide + UMP [Pless 1973]; UDP-MurNAc-Ala-D-Glu-Lys + undecaprenyl phosphate -> UMP + MurNAc-Ala-D-Glu-Lys-diphosphoundecaprenol [Hammes 1974]; UDP-MurNAc-Ala-D-Glu-Lys-D-Ala + undecaprenyl phosphate -> UMP + MurNAc-Ala-D-Glu-Lys-D-Ala-diphosphoundecaprenol [Hammes 1974]; UDP-MurNAc-Ala-D-Glu-Lys-D-Ala-Gly + undecaprenyl phosphate -> UMP + MurNAc-Ala-D-Glu-Lys-D-Ala-Gly-diphosphoundecaprenol [Hammes 1974]; UDP-MurNAc-Ala-D-Glu-Lys-Gly-D-Ala + undecaprenyl phosphate -> UMP + MurNAc-Ala-D-Glu-Lys-Gly-D-Ala-diphosphoundecaprenol [Hammes 1974]; UDP-MurNAc-Ala-D-Glu-Orn-D-Ala-D-Ala + undecaprenyl phosphate -> UMP + MurNAc-Ala-D-Glu-Orn-D-Ala-D-Ala-diphosphoundecaprenol [Hammes 1974]; UDP-MurNAc-Ala-Glu-Lys + undecaprenyl phosphate -> UMP + MurNAc-Ala-Glu-Lys-diphosphoundecaprenol [Hammes 1974]; UDP-MurNAc-Gly-D-Glu-Lys-D-Ala-D-Ala + undecaprenyl phosphate -> UMP + MurNAc-Gly-D-Glu-Lys-D-Ala-D-Ala-diphosphoundecaprenol [Hammes 1974]; UDP-MurNAc-pentapeptide + undecaprenoid-1-ol-phosphate <=> lipid-P-P-MurNAc-pentapeptide + UMP (UDP-MurNAc-L-Ala-D-gamma-Glu-L-Lys-D-Ala-D-Ala + lipid phosphate, specificity profile towards peptide subunit) [Hammes 1974]; catalyzes an exchange reaction between UMP and UDP-MurNAc-pentapeptide in the absence of undecaprenyl phosphate [Bouhss 1999]; UDPMur2Ac(oyl-L-Ala-D-gamma-Glu-L-Lys-D-Ala-D-Ala) + undecaprenyl phosphate <=> UMP + Mur2Ac(oyl-L-Ala-D-gamma-Glu-L-Lys-D-Ala-D-Ala)-diphosphoundecaprenol [Bouhss 2004]; UDP-MurNAc-L-Ala-gamma-D-Glu-m-DAP-[Nepsilon-dansyl]-D-Ala-D-Ala + undecaprenyl phosphate -> UMP + MurNAc-L-Ala-gamma-D-Glu-m-DAP-[Nepsilon-dansyl]-D-Ala-D-Ala-diphosphoundecaprenol (inhibitory assay) [Murakami 2008]
Metals and ions in Staphylococcus aureus: Mg2+ [Pless 1973, Weppner 1979]
Activators (+) in Staphylococcus aureus: undecaprenyl phosphate (stimulates exchange reaction) [Pless 1973]; Undecaprenyl-diphosphate-MurNAc-pentapeptide (stimulates exchange reaction) [Pless 1973]; the physical state of the lipid microenvironment of the enzyme has a significant effect on the catalytic activity [Weppner 1979]
Inhibitors (-) in Staphylococcus aureus: Ristomycin [Struve 1966]; Vancomycin [Struve 1966]; A-94964 [Murakami 2008, Fujita 2008]; 3'-O-(2R)-1-(methylamino-1-oxopropan-2-yl)-tunicamycin V (MurNAc analogue of tunicamycin. The inhibitordoes not show toxicity against HepG2 cells up to 100 microM, and is a non-toxic selective MraY inhibitor.The inhibitor retains weak antibacterial activity against Staphylococcus aureus, the MIC value is reduced compared to tunicamycin) [Yamamoto 2020]; tunicamycin V [Yamamoto 2020]
IC50 in Staphylococcus aureus: 1.1 mM for A-94964 (MIC 100 microg/ml against Staphylococcus aureus) [Murakami 2008]; 0.000087 mM for 3'-O-(2R)-1-(methylamino-1-oxopropan-2-yl)-tunicamycin V (pH 7.6, 23°C) [Yamamoto 2020]; 0.00025 mM for tunicamycin V (pH 7.6, 23°C) [Yamamoto 2020]
KM in Staphylococcus aureus: 0.0018 mM for UDP-NAc-muramoyl-pentapeptide (pH 7.8, 25°C) [Struve 1966]; 0.027 mM for UMP (pH 7.8, 25°C) [Struve 1966]; 0.016 mM for UDP-MurNAc-Ala-D-Glu-Orn-D-Ala-D-Ala (pH 7.8, 37°C, exchange reaction) [Hammes 1974]; 0.02 mM for UDP-MurNAc-Ala-D-Glu-Lys-D-Ala-D-Ala (pH 7.8, 37°C, exchange reaction) [Hammes 1974]; 0.022 mM for UDP-MurNAc-Ala-D-Glu-Dap-D-Ala-D-Ala (pH 7.8, 37°C, exchange reaction) [Hammes 1974]; 0.029 mM for UDP-MurNAc-Ala-D-Glu-Lys-D-Ala-Gly (pH 7.8, 37°C, exchange reaction) [Hammes 1974]; 0.044 mM for UDP-MurNAc-Gly-D-Glu-Lys-D-Ala-D-Ala (pH 7.8, 37°C, exchange reaction) [Hammes 1974]; 0.055 mM for UDP-MurNAc-Ala-D-Glu-Lys-D-Ala-D-Ala (pH 7.8, 37°C, ransfer reaction) [Hammes 1974]; 0.058 mM for UDP-MurNAc-Ala-D-Glu-Lys-D-Ala (pH 7.8, 37°C, exchange reaction) [Hammes 1974]; 0.063 mM for UDP-MurNAc-Ala-D-Glu-Lys-Gly-D-Ala (pH 7.8, 37°C, exchange reaction) [Hammes 1974]; 0.08 mM for UDP-MurNAc-Gly-D-Glu-Lys-D-Ala-D-Ala (pH 7.8, 37°C, exchange reaction) [Hammes 1974]; 0.083 mM for UDP-MurNAc-Ala-D-Glu-D-Ala-Glu (pH 7.8, 37°C, transfer reaction) [Hammes 1974]; 0.1 mM for UDP-MurNAc-Ala-D-Glu-mDap-D-Ala-D-Ala (pH 7.8, 37°C, transfer reaction) [Hammes 1974]; 0.18 mM for UDP-MurNAc-Ala-D-Glu-Lys (pH 7.8, 37°C) [Hammes 1974]; 0.4 mM for UDP-MurNAc-Ala-D-Glu-Lys-D-Ala (pH 7.8, 37°C, transfer reaction) [Hammes 1974]; 0.44 mM for UDP-MurNAc-Ala-D-Glu-Lys-Gly-D-Ala (pH 7.8, 37°C, transfer reaction) [Hammes 1974]; 0.5 mM for UDP-MurNAc-Gly-D-Glu-Lys-D-Ala-D-Ala (pH 7.8, 37°C, transfer reaction) [Hammes 1974]; 4.4 mM for UDP-MurNAc-Ala-Glu-Lys (pH 7.8, 37°C, transfer reaction) [Hammes 1974]
Specific activity in Staphylococcus aureus: specific activity of the enzyme increases 4fold by late-logarithmic phase [Heydanek 1969]
Function in Staphylococcus aureus: physiological function (translocase I is a key enzyme in peptidoglycan biosynthesis) [Murakami 2008, Fujita 2008]
Localisation in Staphylococcus aureus: membrane [Heydanek 1969, Weppner 1979, Bouhss 1999]; cytoplasm [Bouhss 1999]
Molecular weight in Staphylococcus aureus: 100000-200000 Da (second peak of exchange activity, low molecular weight form, gel filtration) [Heydanek 1969]; 2000000 Da (major peak of activity, high molecular weight form, gel filtration) [Heydanek 1969]
pH optimum in Staphylococcus aureus: 7.5 (inhibitory assay) [Murakami 2008]
Temperature optimum in Staphylococcus aureus: 22 °C (inhibitory assay at room temperature) [Murakami 2008]
pI in Staphylococcus aureus: 4.9 (electrofocusing in a pH gradient 3-8 containing 8 M urea) [Heydanek 1969]
Stability in Staphylococcus aureus: only 2.5% of the activity can be recovered after dialysis [Heydanek 1969]
Storage in Staphylococcus aureus: -196°C, retains complete activity for at least 2 months [Heydanek 1969]
Crystal structure in Staphylococcus aureus: molecular modeling of complex with inhibitor 3'-O-(2R)-1-(methylamino-1-oxopropan-2-yl)-tunicamycin V, the compound generates a steric clash between the N-methylpropanamide moiety introduced in the place of the GlcNAc moiety of 2 and loop E [Yamamoto 2020]
Cloning in Staphylococcus aureus: Staphylococcus aureus MraY is functional in Escherichia coli [Bouhss 1999]; His-tagged enzyme, high expression with pET28b expression vector in Escherichia coli BL21(DE3) or C43(DE3), low expression with expression vector pTrc99A in Escherichia coli DH5alpha [Bouhss 2004]
Purification in Staphylococcus aureus: low molecular weight form [Heydanek 1969]
Application in Staphylococcus aureus: medicine (translocase I is a target of antibiotics) [Murakami 2008, Fujita 2008]
Names used in Staphylococcus aureus: MraY protein [Bouhss 1999]; MraY transferase [Bouhss 1999]; MraY translocase [Bouhss 2004]; phospho-N-acetylmuramyl-pentapeptide translocase [Murakami 2008, Fujita 2008]; translocase I [Murakami 2008, Fujita 2008]; MraY [Yamamoto 2020]

Protein in Staphylococcus aureus Copenhagen: Copenhagen [Struve 1966, Heydanek 1969, Pless 1973, Hammes 1974, Weppner 1979]
Natural substrates and products in Staphylococcus aureus Copenhagen: UDP-NAc-muramoyl-pentapeptide + acceptor <=> UMP + acceptor-phospho-NAc-muramoyl-pentapeptide (biosynthesis of peptidoglycan, first lipid intermediate) [Struve 1966, Heydanek 1969]; UDP-NAc-muramoyl-pentapeptide + acceptor <=> UMP + acceptor-phospho-NAc-muramoyl-pentapeptide (initial stage in peptidoglycan synthesis, key role in selecting analogs of UDP-MurNAc-Ala-gammaDGlu-Lys-DAla-DAla, membrane associated reaction of cell wall biosynthesis) [Heydanek 1969, Pless 1973, Hammes 1974]; UDP-NAc-muramoyl-pentapeptide + acceptor <=> UMP + acceptor-phospho-NAc-muramoyl-pentapeptide (first step in lipid cycle reactions in biosynthesis of bacterial cell wall peptidoglycans) [Weppner 1979]
Substrates and products in Staphylococcus aureus Copenhagen: UDP-NAc-muramoyl-pentapeptide + acceptor <=> UMP + acceptor-phospho-NAc-muramoyl-pentapeptide (equilibrium constant 0.25) [Struve 1966]; UDP-N-acetylmuramoyl-pentapeptide + [2H]UMP <=> UMP + [2H]UDP-NAc-muramoyl-pentapeptide [Heydanek 1969, Weppner 1979]; UDP-NAc-muramoyl-pentapeptide + acceptor <=> UMP + acceptor-phospho-NAc-muramoyl-pentapeptide [Heydanek 1969, Pless 1973, Hammes 1974, Weppner 1979]; UDP-MurNAc-pentapeptide + undecaprenoid-1-ol-phosphate <=> lipid-P-P-MurNAc-pentapeptide + UMP [Pless 1973]; UDP-MurNAc-Ala-D-Glu-Lys + undecaprenyl phosphate -> UMP + MurNAc-Ala-D-Glu-Lys-diphosphoundecaprenol [Hammes 1974]; UDP-MurNAc-Ala-D-Glu-Lys-D-Ala + undecaprenyl phosphate -> UMP + MurNAc-Ala-D-Glu-Lys-D-Ala-diphosphoundecaprenol [Hammes 1974]; UDP-MurNAc-pentapeptide + undecaprenoid-1-ol-phosphate <=> lipid-P-P-MurNAc-pentapeptide + UMP (UDP-MurNAc-L-Ala-D-gamma-Glu-L-Lys-D-Ala-D-Ala + lipid phosphate, specificity profile towards peptide subunit) [Hammes 1974]

Protein in Enterococcus faecalis: studied in [Murakami 2008, Fujita 2008]
Natural substrates and products in Enterococcus faecalis: UDP-Mur2Ac(oyl-L-Ala-gamma-D-Glu-L-Lys-D-Ala-D-Ala) + undecaprenyl phosphate -> UMP + Mur2Ac(oyl-L-Ala-gamma-D-Glu-L-Lys-D-Ala-D-Ala)-diphosphoundecaprenol [Murakami 2008, Fujita 2008]
Substrates and products in Enterococcus faecalis: UDP-MurNAc-L-Ala-gamma-D-Glu-m-DAP-[Nepsilon-dansyl]-D-Ala-D-Ala + undecaprenyl phosphate -> UMP + MurNAc-L-Ala-gamma-D-Glu-m-DAP-[Nepsilon-dansyl]-D-Ala-D-Ala-diphosphoundecaprenol (inhibitory assay) [Murakami 2008]
Inhibitors (-) in Enterococcus faecalis: A-94964 [Murakami 2008, Fujita 2008]
IC50 in Enterococcus faecalis: 1.1 mM for A-94964 (MIC 50 microg/ml against Enterococcus faecalis) [Murakami 2008]
Function in Enterococcus faecalis: physiological function (translocase I is a key enzyme in peptidoglycan biosynthesis) [Murakami 2008, Fujita 2008]
pH optimum in Enterococcus faecalis: 7.5 (inhibitory assay) [Murakami 2008]
Temperature optimum in Enterococcus faecalis: 22 °C (inhibitory assay at room temperature) [Murakami 2008]
Application in Enterococcus faecalis: medicine (translocase I is a target of antibiotics) [Murakami 2008, Fujita 2008]
Names used in Enterococcus faecalis: phospho-N-acetylmuramyl-pentapeptide translocase [Murakami 2008, Fujita 2008]; translocase I [Murakami 2008, Fujita 2008]

Protein in Priestia megaterium: studied in [Tanaka 1982]
Natural substrates and products in Priestia megaterium: UDP-NAc-muramoyl-pentapeptide + acceptor <=> UMP + acceptor-phospho-NAc-muramoyl-pentapeptide [Tanaka 1982]
Substrates and products in Priestia megaterium: UDP-N-acetylmuramoyl-pentapeptide + [2H]UMP <=> UMP + [2H]UDP-NAc-muramoyl-pentapeptide [Tanaka 1982]
Metals and ions in Priestia megaterium: Mg2+ (required for maximal activation, optimum concentration 25 mM) [Tanaka 1982]
Inhibitors (-) in Priestia megaterium: Amphomycin [Tanaka 1982]; Cs+ [Tanaka 1982]; NH4+ [Tanaka 1982]
KM in Priestia megaterium: 0.093 mM for UDP-MurNAc-pentapeptide (pH 8.5, 25°C, enzyme is not purified) [Tanaka 1982]
pH optimum in Priestia megaterium: 8.5 [Tanaka 1982]
pH range in Priestia megaterium: 5.5-9 (activity is significantly weaker at values below pH7.5 or over pH 9.0, about 40% of activity maximum at pH 6.5, about 80% of activity maximum at pH 9.0) [Tanaka 1982]

Protein in Bacillus subtilis 168: mraY (Q03521) (gene mraY) [Moberg 2014, Al-Dabbagh 2016, Ishizaki 2013]; mraY (Q03521) [Liu 2018]
Natural substrates and products in Bacillus subtilis 168: UDP-Mur2Ac(oyl-L-Ala-gamma-D-Glu-L-Lys-D-Ala-D-Ala) + undecaprenyl phosphate <=> UMP + Mur2Ac(oyl-L-Ala-gamma-D-Glu-L-Lys-D-Ala-D-Ala)-diphosphoundecaprenol [Al-Dabbagh 2016]; UDP-N-acetyl-alpha-D-glucosamine + ditrans,octacis-undecaprenyl phosphate -> UMP + N-acetyl-alpha-D-glucosaminyl-diphospho-ditrans,octacis-undecaprenol [Ishizaki 2013]
Substrates and products in Bacillus subtilis 168: assay method development for high-throughput screening assays and metadata annotation, overview [Moberg 2014]; UDP-Mur2Ac(oyl-L-Ala-gamma-D-Glu-L-Lys-D-Ala-D-Ala) + undecaprenyl phosphate -> UMP + Mur2Ac(oyl-L-Ala-gamma-D-Glu-L-Lys-D-Ala-D-Ala)-diphosphoundecaprenol [Moberg 2014]; the enzyme does not display any diphosphatase activity on the nucleotide substrate. No activity with UDP-GlcNAc and 1-diphospho-MurNAc-pentapeptide. Enzyme catalytic mechanism and substrate specificity, overview. The essential aspartate residue, that is invariant in the superfamily, is Asp98 in Bacillus subtilis MraY, the residue is involved in the deprotonation of the lipid substrate during the catalytic process. UDPMurNAc, UDP-MurNAc-L-Ala, UDP-MurNAc-L-Ala-D-Glu and UDPMurNAc-L-Ala-gamma-D-Glu-meso-diaminopimelate precursors of the peptidoglycan biosynthesis pathway are all substrates of the enzyme, no activity with 1-diphospho-MurNAc-pentapeptide. No activity with isopentenyl phosphate as lipid substrate, the enzyme is highly active when tested with neryl phosphate, heptaprenyl phosphate, dodecaprenyl phosphate, and pentadecaprenyl phosphate [Al-Dabbagh 2016]; UDP-Mur2Ac(oyl-L-Ala-gamma-D-Glu-L-Lys-D-Ala-D-Ala) + undecaprenyl phosphate <=> UMP + Mur2Ac(oyl-L-Ala-gamma-D-Glu-L-Lys-D-Ala-D-Ala)-diphosphoundecaprenol (the forward and reverse exchange reactions require the presence of the second substrate, undecaprenyl phosphate and UMP, respectively. No activity is detected with isopentenyl phosphate, but the enzyme is highly active with neryl phosphate, heptaprenyl phosphate, dodecaprenyl phosphate, and pentadecaprenyl phosphate) [Al-Dabbagh 2016]; UDP-MurNAc + undecaprenyl phosphate <=> UMP + MurNAc-diphosphoundecaprenol (24% activity compared to UDP-Mur2Ac(oyl-L-Ala-gamma-D-Glu-L-Lys-D-Ala-D-Ala)) [Al-Dabbagh 2016]; UDP-MurNAc-(oyl-L-Ala) + undecaprenyl phosphate <=> UMP + MurNAc(oyl-L-Ala)-diphosphoundecaprenol (9% activity compared to UDP-Mur2Ac(oyl-L-Ala-gamma-D-Glu-L-Lys-D-Ala-D-Ala)) [Al-Dabbagh 2016]

Protein in Micrococcus luteus: studied in [Umbreit 1972]
Natural substrates and products in Micrococcus luteus: UDP-NAc-muramoyl-pentapeptide + acceptor <=> UMP + acceptor-phospho-NAc-muramoyl-pentapeptide [Umbreit 1972]
Substrates and products in Micrococcus luteus: UDP-MurNAc-pentapeptide + C55-isoprenyl phosphate <=> C55-isoprenyl-diphosphate-MurNAc-pentapeptide [Umbreit 1972]; UDP-N-acetylmuramoyl-pentapeptide + [2H]UMP <=> UMP + [2H]UDP-NAc-muramoyl-pentapeptide [Umbreit 1972]
Activators (+) in Micrococcus luteus: Neutral lipid (stimulates synthesis of C55-isoprenyl-P-P-MurNAc-pentapeptide from UDPMurNAc-pentapeptide, no effect on exchange reaction of UDP-MurNAc-pentapeptide with UMP) [Umbreit 1972]; Polar lipid fraction (required by exchange reaction of UDP-MurNAc-pentapeptide with UMP) [Umbreit 1972]
Inhibitors (-) in Micrococcus luteus: Triton X-100 (activity is lost upon addition, can be restored by addition of lipid fractions to the assay) [Umbreit 1972]
Localisation in Micrococcus luteus: membrane [Umbreit 1972]

Protein in Streptomyces sp.: studied in [Pickup 1995]
Natural substrates and products in Streptomyces sp.: UDP-NAc-muramoyl-pentapeptide + acceptor <=> UMP + acceptor-phospho-NAc-muramoyl-pentapeptide (biosynthesis of peptidoglycan, first lipid intermediate) [Pickup 1995]
Substrates and products in Streptomyces sp.: UDP-NAc-muramoyl-pentapeptide + acceptor <=> UMP + acceptor-phospho-NAc-muramoyl-pentapeptide [Pickup 1995]
Inhibitors (-) in Streptomyces sp.: mutant strain, more resistant to tunicamycin than the wild-type [Pickup 1995]
Localisation in Streptomyces sp.: membrane [Pickup 1995]
Source tissue in Streptomyces sp.: hypha [Pickup 1995]; mycelium [Pickup 1995]

Protein in Bacteria: studied in [Le Corre 2007, Kurosu 2007]
Substrates and products in Bacteria: UDP-N-acetylmuramyl-L-alanyl-gamma-D-glutamyl-meso-diaminopimelyl-D-alanyl-D-alanine: Parkยs nucleotide, UDP-MurNAc-pentapeptide [Kurosu 2007]
Inhibitors (-) in Bacteria: N-(uracilylpentyl)-beta-D-O-(5-amino-5-deoxyribosyl)-L-serine (synthesis of analogue of naturally occurring inhibitors like liposidomycins and caprazamycins in which uridine moiety is replaced by a C5 acyclic alkyl chain, and uracil, aminoribose and amino acid moieties are retained) [Le Corre 2007]
Application in Bacteria: drug development (biological activity of uridine moiety in naturally occurring non-specific MraY inhibitors (like liposidomycins and caprazamycins), antibacterial chemotherapy against pathogenic bacteria being multiresistant to common antibiotics) [Le Corre 2007]; molecular biology (synthesis of radiolabelled UDP-MurNAc-pentapeptide as biochemical tools for studying peptidoglycan biosynthesis or the kinetic characterization of MraY) [Kurosu 2007]
Names used in Bacteria: MraY [Le Corre 2007, Kurosu 2007]; MraY translocase [Le Corre 2007]

Protein in Escherichia coli JM105: wild-type JM105 [Brandish 1996]
Natural substrates and products in Escherichia coli JM105: UDP-NAc-muramoyl-pentapeptide + acceptor <=> UMP + acceptor-phospho-NAc-muramoyl-pentapeptide (biosynthesis of peptidoglycan, first lipid intermediate) [Brandish 1996]
Substrates and products in Escherichia coli JM105: UDP-MurNAc(oyl-L-Ala-gamma-D-Glu-meso-2,6-diaminopimelyl-(N-dansyl)-D-Ala-D-Ala) + dodecaprenyl phosphate <=> UMP + MurNAc(oyl-L-Ala-gamma-D-Glu-meso-2,6-diaminopimelyl-(N-dansyl)-D-Ala-D-Ala)-diphosphododecaprenol (dPP) [Brandish 1996]; UDP-MurNAc-pentapeptide + undecaprenoid-1-ol-phosphate <=> lipid-P-P-MurNAc-pentapeptide + UMP [Brandish 1996]; UDP-NAc-muramoyl-pentapeptide + acceptor <=> UMP + acceptor-phospho-NAc-muramoyl-pentapeptide [Brandish 1996]; UDP-NAc-muramoyl-pentapeptide + dodecaprenyl-phosphate <=> UMP + acceptor-phospho-NAc-muramoyl-pentapeptide (dodecaprenyl phosphate is a more efficient substrate than heptaprenyl-phosphate, enzyme is selective for larger substrate which is closer in chain length to the natural substrate, undecaprenyl-phosphate) [Brandish 1996]

Protein in Pseudomonas aeruginosa: studied in [Azzolina 2001]
Natural substrates and products in Pseudomonas aeruginosa: UDP-NAc-muramoyl-pentapeptide + acceptor <=> UMP + acceptor-phospho-NAc-muramoyl-pentapeptide [Azzolina 2001]
Localisation in Pseudomonas aeruginosa: cytoplasm [Azzolina 2001]; membrane [Azzolina 2001]
Cloning in Pseudomonas aeruginosa: cloning of the murE-dd1B region, the cell wall biosynthesis and cell division gene cluster, expressed in Escherichia coli BL21(DE3) [Azzolina 2001]
Application in Pseudomonas aeruginosa: medicine (opportunistic pathogen causing infections in patients with burns or neutropenia and involved in respiratory tract infections of cystic fibrosis patients, pathway of peptidoglycan biosynthesis is both essential and unique to bacteria, making it an attractive target for antibiotic research) [Azzolina 2001]

Protein in Escherichia coli DH5-alpha: strain DH5alpha [Schouten 2006]
Substrates and products in Escherichia coli DH5-alpha: N-dansyl-UDP-NAc-muramoyl-L-Ala-gamma-D-Glu-meso-diaminopimelic acid-D-Ala-D-Ala + undecaprenyl phosphate -> UMP + ? [Schouten 2006]; N-fluorescamine-UDP-NAc-muramoyl-L-Ala-gamma-D-Glu-meso-diaminopimelic acid-D-Ala-D-Ala + undecaprenyl phosphate -> UMP + ? [Schouten 2006]; N-o-phthalaldehyde-UDP-NAc-muramoyl-L-Ala-gamma-D-Glu-meso-diaminopimelic acid-D-Ala-D-Ala + undecaprenyl phosphate -> UMP + ? [Schouten 2006]; UDP-NAc-muramoyl-L-Ala-gamma-D-Glu-meso-diaminopimelic acid-D-Ala-D-Ala + undecaprenyl phosphate -> UMP + ? [Schouten 2006]; UDP-NAc-muramoyl-pentapeptide + acceptor -> UMP + acceptor-phospho-NAc-muramoyl-pentapeptide [Schouten 2006]

References:
[Struve 1966] Struve, W.G.; Sinha, R.K.; Neuhaus, F.C. On the initial stage in peptidoglycan synthesis. Phospho-N-acetylmuramyl-pentapeptide translocase (uridine monophosphate) (1966), Biochemistry, 5, 82-93.
[Heydanek 1969] Heydanek, M.G.; Neuhaus, F.C. The initial stage in peptidoglycan synthesis. IV. Solubilization of phospho-N-acetylmuramyl-pentapeptide translocase (1969), Biochemistry, 8, 1474-1481.
[Umbreit 1972] Umbreit, J.N.; Strominger, J.L. Complex lipid requirements for detergent-solubilized phosphoacetylmuramyl-pentapeptide translocase from Micrococcus luteus (1972), Proc. Natl. Acad. Sci. USA, 69, 1972-1974.
[Pless 1973] Pless, D.D.; Neuhaus, F.C. Initial membrane reaction in peptidoglycan synthesis. Lipid dependence of phospho-n-acetylmuramyl-pentapeptide translocase (exchange reaction) (1973), J. Biol. Chem., 248, 1568-1576.
[Hammes 1974] Hammes, W.P.; Neuhaus, F.C. On the specificity of phospho-N-acetylmuramyl-pentapeptide translocase. The peptide subunit of uridine diphosphate-N-actylmuramyl-pentapeptide (1974), J. Biol. Chem., 249, 3140-3150.
[Geis 1978] Geis, A.; Plapp, R. Phospho-N-acetylmuramoyl-pentapeptide-transferase of Escherichia coli K12. Properties of the membrane-bound and the extracted and partially purified enzyme (1978), Biochim. Biophys. Acta, 527, 414-424.
[Weppner 1979] Weppner, W.A.; Neuhaus, F.C. Initial membrane reaction in peptidoglycan synthesis. Interaction of lipid with phospho-N-acetylmuramyl-pentapeptide translocase (1979), Biochim. Biophys. Acta, 552, 418-427.
[Tanaka 1982] Tanaka, H.; Oiwa, R.; Matsukura, S.; Inokoshi, J.; Omura, S. Studies on bacterial cell wall inhibitors. X. Properties of phosph-N-acetylmuramoyl-pentapeptide-transferase in peptidoglycan synthesis of Bacillus megaterium and its inhibition by amphomycin (1982), J. Antibiot., 35, 1216-1221.
[Ikeda 1991] Ikeda, M.; Wachi, M.; Jung, H.K.; Ishino, F.; Matsuhashi, M. The Escherichia coli mraY gene encoding UDP-N-acetylmuramoyl-pentapeptide: undecaprenyl-phosphate phospho-N-acetylmuramoyl-pentapeptide transferase (1991), J. Bacteriol., 173, 1021-1026.
[Pickup 1995] Pickup, K.M.; Bushell, M.E. Non-fragmenting variants of Streptomyces hyphae have enhanced activity of an enzyme (phospho-N-acetylmuramyl pentapeptide translocase) in peptidoglycan biosynthesis (1995), J. Ferment. Bioeng., 79, 247-251.
[Brandish 1996] Brandish, P.E.; Burnham, M.K.; Lonsdale, J.T.; Southgate, R.; Inukai, M.; Bugg, T.D.H. Slow binding inhibition of phospho-N-acetylmuramyl-pentapeptide-translocase (Escherichia coli) by mureidomycin A (1996), J. Biol. Chem., 271, 7609-7614.
[Bouhss 1999] Bouhss, A.; Mengin-Lecreulx, D.; Le Beller, D.; Van Heijenoort, J. Topological analysis of the MraY protein catalysing the first membrane step of peptidoglycan synthesis (1999), Mol. Microbiol., 34, 576-585.
[Azzolina 2001] Azzolina, B.A.; Yuan, X.; Anderson, M.S.; El-Sherbeini, M. The cell wall and cell division gene cluster in the Mra operon of Pseudomonas aeruginosa: Cloning, production, and purification of active enzymes (2001), Protein Expr. Purif., 21, 393-400.
[Zawadzke 2003] Zawadzke, L.E.; Wu, P.; Cook, L.; Fan, L.; Casperson, M.; Kishnani, M.; Calambur, D.; Hofstead, S.J.; Padmanabha, R. Targeting the MraY and MurG bacterial enzymes for antimicrobial therapeutic intervention (2003), Anal. Biochem., 314, 243-252.
[Stachyra 2004] Stachyra, T.; Dini, C.; Ferrari, P.; Bouhss, A.; Van Heijenoort, J.; Mengin-Lecreulx, D.; Blanot, D.; Biton, J.; Le Beller, D. Fluorescence detection-based functional assay for high-throughput screening for MraY (2004), Antimicrob. Agents Chemother., 48, 897-902.
[Lloyd 2004] Lloyd, A.J.; Brandish, P.E.; Gilbey, A.M.; Bugg, T.D.H. Phospho-N-acetyl-muramyl-pentapeptide translocase from Escherichia coli: catalytic role of conserved aspartic acid residues (2004), J. Bacteriol., 186, 1747-1757.
[Bouhss 2004] Bouhss, A.; Crouvoisier, M.; Blanot, D.; Mengin-Lecreulx, D. Purification and characterization of the bacterial MraY translocase catalyzing the first membrane step of peptidoglycan biosynthesis (2004), J. Biol. Chem., 279, 29974-29980.
[Schouten 2006] Schouten, J.A.; Bagga, S.; Lloyd, A.J.; de Pascale, G.; Dowson, C.G.; Roper, D.I.; Bugg, T.D. Fluorescent reagents for in vitro studies of lipid-linked steps of bacterial peptidoglycan biosynthesis: derivatives of UDPMurNAc-pentapeptide containing d-cysteine at position 4 or 5 (2006), Mol. Biosyst., 2, 484-491.
[Mohammadi 2007] Mohammadi, T.; Karczmarek, A.; Crouvoisier, M.; Bouhss, A.; Mengin-Lecreulx, D.; den Blaauwen, T. The essential peptidoglycan glycosyltransferase MurG forms a complex with proteins involved in lateral envelope growth as well as with proteins involved in cell division in Escherichia coli (2007), Mol. Microbiol., 65, 1106-1121.
[Le Corre 2007] Le Corre, L.; Gravier-Pelletier, C.; Le Merrer, Y. Towards new MraY inhibitors: a serine template for uracil and 5-amino-5-deoxyribosyl scaffolding (2007), Eur. J. Org. Chem., 2007, 5386-5394.
[Zheng 2008] Zheng, Y.; Struck, D.K.; Bernhardt, T.G.; Young, R. Genetic analysis of MraY inhibition by the {varphi}X174 protein E (2008), Genetics, 180, 1459-1466.
[Kurosu 2007] Kurosu, M.; Mahapatra, S.; Narayanasamy, P.; Crick, D.C. Chemoenzymatic synthesis of Parks nucleotide: toward the development of high-throughput screening for MraY inhibitors (2007), Tetrahedron Lett., 48, 799-803.
[Murakami 2008] Murakami, R.; Fujita, Y.; Kizuka, M.; Kagawa, T.; Muramatsu, Y.; Miyakoshi, S.; Takatsu, T.; Inukai, M. A-94964, a novel inhibitor of bacterial translocase I, produced by Streptomyces sp. SANK 60404. I. Taxonomy, isolation and biological activity (2008), J. Antibiot., 61, 537-544.
[Fujita 2008] Fujita, Y.; Murakami, R.; Muramatsu, Y.; Miyakoshi, S.; Takatsu, T. A-94964, novel inhibitor of bacterial translocase I, produced by Streptomyces sp. SANK 60404. II. Physico-chemical properties and structure elucidation (2008), J. Antibiot., 61, 545-549.
[Shapiro 2012] Shapiro, A.B.; Jahic, H.; Gao, N.; Hajec, L.; Rivin, O. A high-throughput, homogeneous, fluorescence resonance energy transfer-based assay for phospho-N-acetylmuramoyl-pentapeptide translocase (MraY) (2012), J. Biomol. Screen., 17, 662-672.
[Moberg 2014] Moberg, A.; Zander Balderud, L.; Hansson, E.; Boyd, H. Assessing HTS performance using bioassay ontology: screening and analysis of a bacterial phospho-N-acetylmuramoyl-pentapeptide translocase campaign (2014), Assay Drug Dev. Technol., 12, 506-513.
[Al-Dabbagh 2016] Al-Dabbagh, B.; Olatunji, S.; Crouvoisier, M.; El Ghachi, M.; Blanot, D.; Mengin-Lecreulx, D.; Bouhss, A. Catalytic mechanism of MraY and WecA, two paralogues of the polyprenyl-phosphate N-acetylhexosamine 1-phosphate transferase superfamily (2016), Biochimie, 127, 249-257.
[Ishizaki 2013] Ishizaki, Y.; Hayashi, C.; Inoue, K.; Igarashi, M.; Takahashi, Y.; Pujari, V.; Crick, D.C.; Brennan, P.J.; Nomoto, A. Inhibition of the first step in synthesis of the mycobacterial cell wall core, catalyzed by the GlcNAc-1-phosphate transferase WecA, by the novel caprazamycin derivative CPZEN-45 (2013), J. Biol. Chem., 288, 30309-30319.
[Yamamoto 2020] Yamamoto, K.; Sato, T.; Hikiji, Y.; Katsuyama, A.; Matsumaru, T.; Yakushiji, F.; Yokota, S.; Ichikawa, S. Synthesis and biological evaluation of a MraY selective analogue of tunicamycins (2020), Nucleosides Nucleotides Nucleic Acids, 39, 349-364 .
[Liu 2018] Liu, Y.; Moura, E.C.C.M.; Doerr, J.M.; Scheidelaar, S.; Heger, M.; Egmond, M.R.; Killian, J.A.; Mohammadi, T.; Breukink, E. Bacillus subtilis MraY in detergent-free system of nanodiscs wrapped by styrene-maleic acid copolymers (2018), PLoS ONE, 13, e0206692 .